Relations of Homo sapiens MCCC1 in Recon X, through Pathway Commons
The pairs below are inferred automatically from reactions and complexes. Any citations are for those, not for the pair itself.

MCCC1 catalyses a step that follows the step catalysed by ACAA2 [PMID 7059658, 7649996, 7775433, 7923814, 9469587, 9568246 and 7 more]; ACADM [PMID 7059658, 11013134]; ACADSB [PMID 7059658, 11013134]; ACAT1 [PMID 676035, 7059658]; ACOT2 [PMID 7059658, 9153233, 10092594, 10578051, 10817395, 10944470 and 5 more]; ACOT7 [PMID 7059658, 9153233, 10092594, 10578051, 10817395, 10944470 and 5 more]; ACSL1 [PMID 7059658, 9784915, 10479480, 10675551, 11707336]; ACSL3 [PMID 7059658, 9784915, 10479480, 10675551, 11707336]; ACSL4 [PMID 7059658, 9784915, 10479480, 10675551, 11707336]; ACSL5 [PMID 7059658, 9784915, 10479480, 10675551, 11707336]; ADH1A [PMID 7059658]; ADH1B [PMID 7059658]; ADH1C [PMID 7059658]; ADH4 [PMID 7059658]; ADH5 [PMID 7059658]; ADH6 [PMID 7059658]; ADH7 [PMID 7059658]; ALAS1 [PMID 2263504, 7059658]; ALAS2 [PMID 2263504, 7059658]; AUH [PMID 3082934, 11181649, 11406611, 12434311]; BCKDHB [PMID 2699399, 7059658, 9665099]; CA5A [PMID 7059658, 10677517, 11181649, 11406611]; CA5B [PMID 7059658, 10677517, 11181649, 11406611]; CPT2 [PMID 7059658]; CRAT [PMID 3759988, 7059658, 11257506].
MCCC1 catalyses a step that follows the step catalysed by CS [PMID 7059658, 9933076, 16006620]; DBI [PMID 7059658, 8001684, 11859412, 16908521, 20511713]; ECHS1 [PMID 7059658, 8188708, 9073515, 11580916]; ENPP1 [PMID 1121274, 1679347, 3194209, 6378901, 7059658, 8241273]; ENTPD1 [PMID 7059658, 7592562, 11923312, 11994049, 13163064, 15893380]; ENTPD3 [PMID 7059658, 7592562, 11923312, 11994049, 13163064, 15893380]; ENTPD8 [PMID 7059658, 7592562, 11923312, 11994049, 13163064, 15893380]; GCAT [PMID 2263504, 7059658, 10712613]; GLYAT [PMID 657530, 3707752, 7059658, 10079066, 10903396, 11181649 and 1 more]; HADHB [PMID 7059658, 7649996, 7775433, 7923814, 9073515, 9469587 and 8 more]; HMGCS2 [PMID 7059658, 7893153]; IVD [PMID 3597357, 6928646, 7356336, 7640268, 9214289, 11170888 and 3 more]; LEFTY1 [PMID 3597357, 9214289, 11181649, 11406611]; MCAT [PMID 7059658, 12882974]; MCCC2 [PMID 7059658, 11181649, 11406611]; NAGS [PMID 7059658, 7126172, 8898873, 12459178, 12594532]; PANK1 [PMID 1121274, 1679347, 3194209, 6378901, 7059658, 8241273]; PANK2 [PMID 1121274, 1679347, 3194209, 6378901, 7059658, 8241273]; PANK3 [PMID 1121274, 1679347, 3194209, 6378901, 7059658, 8241273]; PANK4 [PMID 1121274, 1679347, 3194209, 6378901, 7059658, 8241273]; PYCR1 [PMID 3597357, 9214289, 11181649, 11406611]; PYCR2 [PMID 3597357, 9214289, 11181649, 11406611]; PYCR3 [PMID 3597357, 9214289, 11181649, 11406611]; SCD [PMID 7059658, 8076640, 9620315]; SCD5 [PMID 7059658, 8076640, 9620315].
MCCC1 catalyses a step that follows the step catalysed by SCP2 [PMID 7059658, 10706581]; SDS [PMID 34392, 6151837, 7059658, 7696329, 11322891, 12545200 and 1 more]; SLC25A16 [PMID 7059658, 14598172]; SPR [PMID 1735445, 1988962, 2355017, 6361812, 7059658, 7892212]; SUCLA2 [PMID 7059658, 9765291, 13783048]; SUCLG1 [PMID 7059658, 9765291, 13783048]; SUCLG2 [PMID 7059658, 9765291, 13783048]; TUBA8 [PMID 7059658, 8188708, 11580916].
MCCC1 catalyses a step that precedes the step catalysed by ACAA2 [PMID 7059658, 7649996, 7775433, 7923814, 9469587, 9568246 and 9 more]; ACACB [PMID 7059658, 10677481, 11181649, 11406611]; ACADM [PMID 2565344, 3035565, 7059658, 9819701, 20195903, 20490924]; ACADS [PMID 2565344, 3035565, 7059658, 20195903, 20490924]; ACADVL [PMID 7059658, 20195903, 20490924]; ACAT1 [PMID 676035, 7059658]; ACOT2 [PMID 7059658, 9153233, 10092594, 10578051, 10817395, 10944470 and 5 more]; ACOT7 [PMID 7059658, 9153233, 10092594, 10578051, 10817395, 10944470 and 5 more]; ACSL1 [PMID 7059658, 9784915, 10479480, 10675551, 11707336]; ACSL3 [PMID 7059658, 9784915, 10479480, 10675551, 11707336]; ACSL4 [PMID 7059658, 9784915, 10479480, 10675551, 11707336]; ACSL5 [PMID 7059658, 9784915, 10479480, 10675551, 11707336]; ACSM1 [PMID 3297476, 7059658, 11470804]; ACSS1 [PMID 4326157, 7059658, 11150295]; ADH1A [PMID 7059658]; ADH1B [PMID 7059658]; ADH1C [PMID 7059658]; ADH4 [PMID 7059658]; ADH5 [PMID 7059658]; ADH6 [PMID 7059658]; ADH7 [PMID 7059658]; ALDH6A1 [PMID 1527093, 6418146, 7059658, 10947204]; AUH [PMID 3082934, 7356336, 11170888, 11181649, 11406611, 11738050 and 2 more]; BCKDHA [PMID 1429740, 2914958, 7059658]; BCKDHB [PMID 1429740, 2699399, 2914958, 7059658, 9665099].
MCCC1 catalyses a step that precedes the step catalysed by CA5A [PMID 7059658, 8356065, 9336012, 10409679, 10677517, 11181649 and 4 more]; CA5B [PMID 7059658, 8356065, 9336012, 10409679, 10677517, 11181649 and 4 more]; CPS1 [PMID 6249820, 7059658, 10347186, 11181649, 11406611, 12853138]; CPT2 [PMID 1528846, 1988962, 7059658, 11274214]; CRAT [PMID 3759988, 7059658, 11257506]; DBI [PMID 7059658, 8001684, 11859412, 16908521, 20511713]; DBT [PMID 1429740, 2914958, 7059658]; DLD [PMID 1429740, 1542694, 2914958, 7059658, 12372595, 16436377]; DLST [PMID 1542694, 7059658]; ECHS1 [PMID 7059658, 9073515, 20195903, 20490924]; ENPP1 [PMID 1121274, 1679347, 3194209, 6378901, 7059658, 8241273]; ENTPD1 [PMID 7059658, 7592562]; ENTPD3 [PMID 7059658, 7592562]; ENTPD8 [PMID 7059658, 7592562]; GCAT [PMID 7059658, 10712613]; GLYAT [PMID 657530, 3707752, 7059658, 10079066, 10903396, 11181649 and 1 more]; GMPS [PMID 4073493, 7059658]; HADH [PMID 7059658, 20195903, 20490924]; HADHB [PMID 7059658, 7649996, 7775433, 7923814, 9073515, 9469587 and 10 more]; LEFTY1 [PMID 3597357, 9214289, 11181649, 11406611]; MCAT [PMID 7059658, 12882974]; MCCC2 [PMID 7059658, 11181649, 11406611]; NAGS [PMID 7059658, 7126172, 8898873, 12459178, 12594532]; OGDH [PMID 1542694, 7059658]; PANK1 [PMID 1121274, 1679347, 3194209, 6378901, 7059658, 8241273].
MCCC1 catalyses a step that precedes the step catalysed by PANK2 [PMID 1121274, 1679347, 3194209, 6378901, 7059658, 8241273]; PANK3 [PMID 1121274, 1679347, 3194209, 6378901, 7059658, 8241273]; PANK4 [PMID 1121274, 1679347, 3194209, 6378901, 7059658, 8241273]; PC [PMID 4826475, 6548474, 7059658, 9585002, 10229653, 11181649 and 6 more]; PCCA [PMID 3460076, 7059658, 8188292, 11181649, 11406611]; PCCB [PMID 3460076, 7059658, 8188292, 11181649, 11406611]; PDHA1 [PMID 7059658, 12372595, 16436377]; PDHA2 [PMID 7059658, 12372595, 16436377]; PDHB [PMID 7059658, 12372595, 16436377]; PDHX [PMID 1542694, 7059658, 12372595, 16436377]; PYCR1 [PMID 3597357, 9214289, 11181649, 11406611]; PYCR2 [PMID 3597357, 9214289, 11181649, 11406611]; PYCR3 [PMID 3597357, 9214289, 11181649, 11406611]; SCD [PMID 7059658, 8076640, 9620315]; SCD5 [PMID 7059658, 8076640, 9620315]; SCP2 [PMID 7059658, 10706581]; SLC25A16 [PMID 7059658, 14598172]; SPR [PMID 1735445, 1988962, 2355017, 6361812, 7059658, 7892212]; SUCLA2 [PMID 7059658, 9765291, 13783048]; SUCLG1 [PMID 7059658, 9765291, 13783048]; SUCLG2 [PMID 7059658, 9765291, 13783048].
MCCC1 controls consumption of 2-Methylglutaconic acid [PMID 7059658]; 2-methylcrotonoyl-CoA(4-) [PMID 7059658]; 3-methylbut-2-enoyl-CoA(4-) [PMID 7356336, 11170888, 11181649, 11406611, 16023992]; coenzyme A(4-) [PMID 7059658]; hydrogencarbonate [PMID 7059658, 7356336, 11170888, 11181649, 11406611, 16023992]; trans-3-methylglutaconyl-CoA(5-) [PMID 11181649, 11406611].
MCCC1 controls production of 2-Methylglutaconic acid [PMID 7059658]; 2-methylcrotonoyl-CoA(4-) [PMID 7059658]; 3-methylbut-2-enoyl-CoA(4-) [PMID 11181649, 11406611]; coenzyme A(4-) [PMID 7059658]; hydrogencarbonate [PMID 7059658, 11181649, 11406611]; trans-3-methylglutaconyl-CoA(5-) [PMID 11181649, 11406611].
MCCC1 is in a complex with MCCC2 [PMID 14681455, 17360195, 22869039].